Category: Myosin heavy chains, class III
Organism: Homo sapiens
Source: HGNC, mainclass

Members (2):
1. MYO3A, MYO3B